FIBP (Homo sapiens): relations recorded in Comparative Toxicogenomics Database

FIBP is affected by 14-Deoxy-11,12-didehydroandrographolide [PMID 22101062]; 17beta-estradiol [PMID 21826169]; Enterolactone [PMID 19167446]; Vitamin E [PMID 19244175]; aristolochic acid A [PMID 33212167]; atrazine [PMID 22378314]; benzo[a]pyrene [PMID 27901495]; benzo[e]pyrene [PMID 30157460]; bisphenol A [PMID 21826169]; cobalt dichloride [PMID 19320972, 19376846]; coumestrol [PMID 19167446]; doxorubicin [PMID 29803840]; hydrogen peroxide [PMID 18951874]; menadione [PMID 20044591]; methapyrilene [PMID 30157460]; temozolomide [PMID 31758290]; tert-butyl hydroperoxide [PMID 15336504]; theophylline [PMID 18951874]; tunicamycin [PMID 29453283]; valproic acid [PMID 15901671, 17292431, 23179753, 25979313, 29154799].